(3R)-3-hydroxyoctanoyl-[acyl-carrier-protein] hydro-lyase
KEGG reaction R04537

Equation
(3R)-3-Hydroxyoctanoyl-[acyl-carrier protein] <=> trans-Oct-2-enoyl-[acp] + H2O

Compounds
  H2O (C00001, H2O)
  (3R)-3-Hydroxyoctanoyl-[acyl-carrier protein] (C04620, C8H15O2SR)
  trans-Oct-2-enoyl-[acp] (C05751, C8H13OSR)

Substrate-product pairs
  (3R)-3-Hydroxyoctanoyl-[acyl-carrier protein] / trans-Oct-2-enoyl-[acp] (RC01095)

Pathways
  Fatty acid biosynthesis (map00061)
  Metabolic pathways (map01100)
  Fatty acid metabolism (map01212)

Modules
  Fatty acid biosynthesis, elongation (M00083)

Enzymes
  fatty-acid synthase system (EC 2.3.1.85)
  fatty-acyl-CoA synthase system (EC 2.3.1.86)
  3-hydroxyacyl-[acyl-carrier-protein] dehydratase (EC 4.2.1.59)
  (EC 2.3.1.-)
  (EC 4.2.1.-)

Orthologs
  fatty acid synthase, animal type (FASN, K00665): human FASN
  fatty acid synthase subunit beta, fungi type (FAS1, K00668): budding yeast FAS1
  3-hydroxyacyl-[acyl-carrier protein] dehydratase / trans-2-decenoyl-[acyl-carrier protein] isomerase (fabA, K01716): E. coli fabA
  3-hydroxyacyl-[acyl-carrier-protein] dehydratase (fabZ, K02372): Arabidopsis AT2G22230, AT5G10160; E. coli fabZ
  fatty acid synthase, bacteria type (fas, K11533)
  UDP-3-O-[3-hydroxymyristoyl] N-acetylglucosamine deacetylase / 3-hydroxyacyl-[acyl-carrier-protein] dehydratase (lpxC-fabZ, K16363)
  3-hydroxyacyl-thioester dehydratase, animal type (HTD2, K22540): human HTD2
  3-hydroxyacyl-thioester dehydratase, fungi type (HTD2, K22541): budding yeast HTD2

Cross-references
  RHEA: 41847

References
  Kastaniotis AJ et al. Mitochondrial fatty acid synthesis, fatty acids and mitochondrial physiology. Biochim Biophys Acta Mol Cell Biol Lipids 1862:39-48 (2017) PMID:27553474
